One subsystem of iSbBS512_1146, a genome-scale metabolic model of Shigella boydii CDC 3083-94: 40 reactions and 38 genes.

- N2-Acetyl-L-ornithine + H2O -> Acetate + Ornithine in the cytosol. Acetylornithine deacetylase (EC 3.5.1.16, 3.5.1.14), encoded by argE. Rhea 15941, 15942; KEGG R00669; MetaNetX MNXR95377.
- Carbamoyl phosphate + Ornithine <-> L-Citrulline + H+ + Phosphate in the cytosol. Ornithine carbamoyltransferase (EC 2.1.3.3), encoded by argF. Rhea 19514, 19516; KEGG R01398; MetaNetX MNXR102137.
- L-Aspartate + ATP + L-Citrulline -> AMP + N(omega)-(L-Arginino)succinate + H+ + Diphosphate in the cytosol. Argininosuccinate synthase (EC 6.3.4.5), encoded by argG. Rhea 10933, 10935; KEGG R01954; MetaNetX MNXR138060.
- N(omega)-(L-Arginino)succinate <-> L-Arginine + Fumarate in the cytosol. Argininosuccinate lyase (EC 4.3.2.1), encoded by argH. Rhea 24021, 24020; KEGG R01086; MetaNetX MNXR138059.
- L-Arginine + Succinyl-CoA -> Coenzyme A + H+ + N2-Succinyl-L-arginine in the cytosol. Arginine succinyltransferase (EC 2.3.1.109), encoded by astA. Rhea 15185, 15187; KEGG R00832; MetaNetX MNXR96115.
- 2 H2O + 2 H+ + N2-Succinyl-L-arginine -> CO2 + 2 Ammonium + N2-Succinyl-L-ornithine in the cytosol. Succinylarginine dihydrolase (EC 3.5.3.23), encoded by astB. Rhea 19534, 19535; KEGG R04189; MetaNetX MNXR104239.
- 2-Oxoglutarate + N2-Succinyl-L-ornithine -> L-Glutamate + N2-Succinyl-L-glutamate 5-semialdehyde in the cytosol. Succinylornithine transaminase (EC 2.6.1.81), encoded by astC. Rhea 16954, 16953; KEGG R04217; MetaNetX MNXR104477.
- Acetyl-CoA + L-Glutamate -> N-Acetyl-L-glutamate + Coenzyme A + H+ in the cytosol. N-acetylglutamate synthase (EC 2.3.1.1), encoded by argA. Rhea 24295, 24292; KEGG R00259; MetaNetX MNXR95259.
- N-Acetyl-L-glutamate + ATP -> N-Acetyl-L-glutamyl 5-phosphate + ADP in the cytosol. Acetylglutamate kinase (EC 2.7.2.8), encoded by argB. Rhea 14632, 14631; KEGG R02649; MetaNetX MNXR95256.
- N-Acetyl-L-glutamate 5-semialdehyde + Nicotinamide adenine dinucleotide phosphate + Phosphate <-> N-Acetyl-L-glutamyl 5-phosphate + H+ + Nicotinamide adenine dinucleotide phosphate - reduced in the cytosol. N-acetyl-g-glutamyl-phosphate reductase (EC 1.2.1.38), encoded by argC. Rhea 21590, 21591; KEGG R03443; MetaNetX MNXR95530.
- N2-Acetyl-L-ornithine + 2-Oxoglutarate <-> N-Acetyl-L-glutamate 5-semialdehyde + L-Glutamate in the cytosol. Acetylornithine transaminase (EC 2.6.1.11), encoded by astC or argD. Rhea 18051, 18050; KEGG R02283; MetaNetX MNXR95388.
- N-Acetyl-L-glutamate 5-semialdehyde + H2O -> Acetate + L-Glutamate 5-semialdehyde in the cytosol. N-acetylornithine deacetylase, encoded by argE. Rhea 30505, 30503; MetaNetX MNXR101860.
- L-Glutamate 5-semialdehyde -> 1-Pyrroline-5-carboxylate + H2O + H+ in the cytosol. L-glutamate 5-semialdehyde dehydratase (spontaneous), spontaneous (no gene). Rhea 28237, 28234; KEGG R03314; MetaNetX MNXR99897.
- 1-Pyrroline-5-carboxylate + 2 H2O + Nicotinamide adenine dinucleotide -> L-Glutamate + H+ + Nicotinamide adenine dinucleotide - reduced in the cytosol. 1-pyrroline-5-carboxylate dehydrogenase (EC 1.5.1.12, 1.2.1.88), encoded by putA. Rhea 16417, 16418; KEGG R00707; MetaNetX MNXR102301.
- ATP + L-Glutamate -> ADP + L-Glutamate 5-phosphate in the cytosol. Glutamate 5-kinase (EC 2.7.2.11), encoded by proB. Rhea 14878, 14880; KEGG R00239; MetaNetX MNXR100277.
- L-Glutamate 5-phosphate + H+ + Nicotinamide adenine dinucleotide phosphate - reduced -> L-Glutamate 5-semialdehyde + Nicotinamide adenine dinucleotide phosphate + Phosphate in the cytosol. Glutamate-5-semialdehyde dehydrogenase (EC 1.2.1.41), encoded by proA. Rhea 19541, 19543; KEGG R03313; MetaNetX MNXR99896.
- 2-keto-4-methylthiobutyrate + L-Glutamate -> 2-Oxoglutarate + L-Methionine in the cytosol. 2-keto-4-methylthiobutyrate transamination (EC 2.6.1.57, 2.6.1.5), encoded by tyrB. Rhea 25799, 25797; KEGG R07396; MetaNetX MNXR95923.
- 4-Aminobutanoate + 2-Oxoglutarate -> L-Glutamate + Succinic semialdehyde in the cytosol. 4-aminobutyrate transaminase (EC 2.6.1.19), encoded by gabT or gabT1. Rhea 23353, 23352; KEGG R01648; MetaNetX MNXR95186.
- H+ + Nicotinamide adenine dinucleotide - reduced + Succinic semialdehyde <-> Gamma-hydroxybutyrate + Nicotinamide adenine dinucleotide in the cytosol. Gamma-hydroxybutyrate dehydrogenase (NADH) (EC 1.1.1.61), encoded by yihU. Rhea 23948, 23950; KEGG R01644; MetaNetX MNXR100140.
- H2O + Nicotinamide adenine dinucleotide + Succinic semialdehyde -> 2 H+ + Nicotinamide adenine dinucleotide - reduced + Succinate in the cytosol. Succinate-semialdehyde dehydrogenase (NAD) (EC 1.2.1.16, 1.2.1.24), encoded by SbBS512_E1681. Rhea 13218, 13219; KEGG R00713; MetaNetX MNXR104540.
- H2O + Nicotinamide adenine dinucleotide phosphate + Succinic semialdehyde -> 2 H+ + Nicotinamide adenine dinucleotide phosphate - reduced + Succinate in the cytosol. Succinate-semialdehyde dehydrogenase (NADP) (EC 1.2.1.79, 1.2.1.16), encoded by SbBS512_E1681. Rhea 13216, 13215; KEGG R00714; MetaNetX MNXR104541.
- 2-Oxoglutarate + Putrescine -> 4-Aminobutanal + L-Glutamate in the cytosol. Putrescine Transaminase (EC 2.6.1.29, 2.6.1.82), encoded by patA. Rhea 23817, 23819; KEGG R01155; MetaNetX MNXR103337.
- 1-Pyrroline-5-carboxylate + 2 H+ + Nicotinamide adenine dinucleotide phosphate - reduced -> Nicotinamide adenine dinucleotide phosphate + L-Proline in the cytosol. Pyrroline-5-carboxylate reductase (EC 1.5.1.2), encoded by proC. Rhea 14111, 14112; KEGG R01251; MetaNetX MNXR102302.
- Flavin adenine dinucleotide oxidized + L-Proline -> 1-Pyrroline-5-carboxylate + Flavin adenine dinucleotide reduced + H+ in the cytosol. Proline dehydrogenase (EC 1.5.-.-, 1.5.99.8), encoded by putA. Rhea 26124, 26127; KEGG R10507; MetaNetX MNXR103187.
- H2O + Nicotinamide adenine dinucleotide + N2-Succinyl-L-glutamate 5-semialdehyde -> 2 H+ + Nicotinamide adenine dinucleotide - reduced + N2-Succinyl-L-glutamate in the cytosol. Succinylglutamic semialdehyde dehydrogenase (EC 1.2.1.71), encoded by astD. Rhea 10813, 10812; KEGG R05049; MetaNetX MNXR104368.
- H2O + N2-Succinyl-L-glutamate -> L-Glutamate + Succinate in the cytosol. Succinylglutamate desuccinylase (EC 3.5.1.96), encoded by astE. Rhea 15170, 15172; KEGG R00411; MetaNetX MNXR104362.
- L-Arginine + H+ -> Agmatine + CO2 in the cytosol. Arginine decarboxylase (EC 4.1.1.19), encoded by adiA. Rhea 17641, 17642; KEGG R00566; MetaNetX MNXR95940.
- Agmatine + H2O -> Putrescine + Urea in the cytosol. Agmatinase (EC 3.5.3.11), encoded by speB. Rhea 13929, 13931; KEGG R01157; MetaNetX MNXR95554.
- S-Adenosylmethioninamine + Putrescine -> 5-Methylthioadenosine + H+ + Spermidine in the cytosol. Spermidine synthase (EC 2.5.1.16), encoded by speE. Rhea 12724, 12721; KEGG R01920; MetaNetX MNXR95860.
- 5-Methylthioadenosine + H2O -> 5-Methylthio-D-ribose + Adenine in the cytosol. Methylthioadenosine nucleosidase (EC 3.2.2.9, 3.2.2.16), encoded by mtnN. Rhea 13620, 13619; KEGG R01401; MetaNetX MNXR101744.
- ATP + Reduced glutathione + Spermidine -> ADP + Glutathionylspermidine + H+ + Phosphate in the cytosol. Glutathionylspermidine synthetase (EC 6.3.1.8, 6.3.1.9), encoded by gsp. Rhea 21272, 21273; KEGG R01917; MetaNetX MNXR100438.
- Glutathionylspermidine + H2O -> Reduced glutathione + Spermidine in the cytosol. Glutathionylspermidine amidase (EC 3.5.1.-, 3.5.1.78), encoded by gsp. Rhea 17175, 17173; KEGG R01918; MetaNetX MNXR100437.
- Acetyl-CoA + Spermidine -> N1-Acetylspermidine + Coenzyme A + H+ in the cytosol. Spermidine acetyltransferase (EC 2.3.1.57), encoded by speG. Rhea 28153, 28151; MetaNetX MNXR104491.
- Acetyl-CoA + Spermidine -> Coenzyme A + H+ + N8-Acetylspermidine in the cytosol. Spermidine acetyltransferase (N8) (EC 2.6.1.29, 2.3.1.57), encoded by speG. Rhea 28272, 28273; MetaNetX MNXR104492.
- H+ + Ornithine -> CO2 + Putrescine in the cytosol. Ornithine Decarboxylase (EC 4.1.1.17), encoded by speC. Rhea 22964, 22967; KEGG R00670; MetaNetX MNXR102209.
- S-Adenosyl-L-methionine + H+ -> S-Adenosylmethioninamine + CO2 in the cytosol. Adenosylmethionine decarboxylase (EC 4.1.1.50), encoded by speD. Rhea 15982, 15983; KEGG R00178; MetaNetX MNXR95455.
- 1,5-Diaminopentane + S-Adenosylmethioninamine -> 5-Methylthioadenosine + H+ + N-3-aminopropyl-1,5-diaminopentane in the cytosol. Aminopropylcadaverine synthase (EC 2.5.1.16), encoded by speE. Rhea 33387, 33389; KEGG R08359; MetaNetX MNXR95867.
- H2O + L-Prolinylglycine -> Glycine + L-Proline in the cytosol. Aminopeptidase (pro-gly), encoded by pepA or pepD or pepB or pepN. Rhea 28802, 28799; MetaNetX MNXR95829.
- L-Arginine + H+ -> Agmatine + CO2 in the periplasm. Arginine decarboxylase (EC 4.1.1.19), encoded by speA. Rhea 17641, 17642; KEGG R00566; MetaNetX MNXR95940.
- 2 ATP + L-Glutamine + H2O + Bicarbonate -> 2 ADP + Carbamoyl phosphate + L-Glutamate + 2 H+ + Phosphate in the cytosol. Carbamoyl-phosphate synthase (glutamine-hydrolysing) (EC 6.3.5.5), encoded by carA and carB. Rhea 18635, 18633; KEGG R00575; MetaNetX MNXR96485.

Genes: gabT, gabT1, argB, argA, argE, astC, argD, speB, argC, speD, pepA, pepD, pepB, pepN, speE, astA, adiA, speA, argH, argG, carA, carB, proA, proB, yihU, gsp, mtnN, argF, speC, putA, proC, patA, astB, astE, astD, speG, SbBS512_E1681, tyrB

Subsystem: Arginine and Proline Metabolism